MNXR206461: reaction in the MetaNetX namespace

Reaction: 2 UDP (MNXM1102128) + pitavastatin-glucuronide (MNXM1583020) = 2 UDP-alpha-D-glucuronate (MNXM1104890) + pitavastatin (MNXM160293)
Not balanced or not checked.
Compounds:
- UDP (MNXM1102128; chebi:58223), C9H11N2O12P2, charge -3, SMILES O=C1C=CN([C@@H]2O[C@H](COP(=O)([O-])OP(=O)([O-])[O-])[C@@H](O)[C@H]2O)C(=O)N1
- pitavastatin-glucuronide (MNXM1583020; vmhM:ptvstgluc), C62H62CaF2N2O20, charge 0, SMILES O=C(CC(O)CC(O)/C=C/C1=C(C2=CC=C(F)C=C2)C2=CC=CC=C2N=C1C1CC1)OC1OC(C(=O)[O-])C(O)C(O)C1O.O=C(CC(O)CC(O)/C=C/C1=C(C2=CC=C(F)C=C2)C2=CC=CC=C2N=C1C1CC1)OC1OC(C(=O)[O-])C(O)C(O)C1O.[Ca+2]
- UDP-alpha-D-glucuronate (MNXM1104890; chebi:58052), C15H19N2O18P2, charge -3, SMILES O=C1C=CN([C@@H]2O[C@H](COP(=O)([O-])OP(=O)([O-])O[C@H]3O[C@H](C(=O)[O-])[C@@H](O)[C@H](O)[C@H]3O)[C@@H](O)[C@H]2O)C(=O)N1
- pitavastatin (MNXM160293; chebi:32020), C25H24FNO4, charge 0, SMILES O=C(O)C[C@H](O)C[C@H](O)/C=C/C1=C(C2=CC=C(F)C=C2)C2=CC=CC=C2N=C1C1CC1

The same reaction in each source database:
- VMH PTVSTGLUChc: 2 UDP-D-glucuronate + pitavastatin => 2 UDP + pitavastatin-glucuronide
